Organism: Mus musculus
Source: PhosphoSitePlus regulatory sites

Modified sites with a known effect (5):
- T269 phosphorylation: GGKRSRLtPTTPESS | process: cell cycle regulation; carcinogenesis, altered; transcription, induced; signaling pathway regulation | note: Keap1-Nrf2 signaling; in Ras-transformed embryonic fibroblasts | PMID 20974803; 33395605
- T272 phosphorylation: RSRLTPTtPESSSTG | process: cell cycle regulation; carcinogenesis, altered; transcription, induced; signaling pathway regulation | note: Keap1-Nrf2 signaling; in Ras-transformed embryonic fibroblasts | PMID 20974803; 33395605
- S351 phosphorylation: SSKEVDPsTGELQSL | function: activity, induced; protein stabilization; molecular association, regulation; intracellular localization; phosphorylation; enzymatic activity, induced | process: carcinogenesis, induced; carcinogenesis, altered; carcinogenesis, inhibited; transcription, induced; transcription, altered; signaling pathway regulation; autophagy, induced; cell growth, induced; transcription, inhibited | protein binding: KEAP1 (induced); STING (induced) | PMID 24011591; 24492006; 25049227; 27215388; 27245349; 28055010; 28673615; 29225212; 31035006; 31362587; 33395605; 33875681; 34087234; 34531248; 35648750; 37306101; 37624620; 37723657
- S405 phosphorylation: ESLSQMLsMGFSDEG | domain UBA_5 | process: exocytosis, inhibited; autophagy, induced; cytoskeletal reorganization; transcription, altered | PMID 28055010; 33528041; 36092812; 37723657
- S409 phosphorylation: QMLSMGFsDEGGWLT | domain UBA_5 | function: protein degradation; ubiquitination | process: autophagy, induced | note: autophagic degradation of polyQ-Huntington mutant proteins | PMID 25723488

Protein: Sqstm1 (sequestosome 1)
Protein type: Autophagy; Nuclear receptor co-regulator; Ubiquitin conjugating system
UniProt: Q64337
